Popdc3 (MGI:MGI:1930153)
GO-CAM causal activity model. Organism: Mus musculus.

Annotated activities:
- Popdc3 acts causally upstream of or within regulation of membrane potential [PMID 22354168]
Other statements:
- Popdc3 (located in membrane) [PMID 10882522]